Transcriptome and Metabolome Analyses Reveal Mechanisms Underlying the Response of Quinoa Seedlings to Nitrogen Fertilizers
Transcriptome and Metabolome Analyses Reveal Mechanisms Underlying the Response of Quinoa Seedlings to Nitrogen Fertilizers. Hanxue Li, et al. Int J Mol Sci. 2023 Jul;24(14):11580. PMC10380953, F7

Response mechanism of carbon fixation in photogenic organisms, arginine biosynthesis, alanine, aspartate, and glutamine metabolism pathways to nitrogen treatment in quinoa seedlings. The gene expression level was expressed through the FPKM value, while the metabolite level was expressed through the log2FC value of different control groups. ASS1, argininosuccinate synthase [EC:6.3.4.5]; ACY1, aminoacylase [EC:3.5.1.14]; NOS1, nitric oxide synthase [EC:1.14.13.39]; ASNS, asparagine synthase (glutamine-hydrolyzing) [EC:6.3.5.4]; ppdK, pyruvate, orthophosphate dikinase [EC:2.7.9.1]; ppc, phosphoenolpyruvate carboxylase [EC:4.1.1.31]; GLUD1_2, glutamate dehydrogenase [EC:1.4.1.3]. The boxes in the pathway represent differentially expressed genes or differentially expressed metabolites. Blue represents downregulated genes or metabolites, whereas red represents upregulated genes or metabolites. R and W represent red quinoa and white quinoa, respectively; 1, 2, and 3 represent LN, CK, and HN, respectively.
